CHD8 (chromodomain helicase DNA binding protein 8)
Homo sapiens, CollecTRI2

Regulator class: candidate transcription cofactor
Content: signed links from curated resources and from text mining of abstracts (ExTRI2); counts in brackets are statements of an increase or a decrease

Activated targets (15):
- BIRC5 (baculoviral IAP repeat containing 5): ExTRI2; PMID 20739623
- CARD10 (caspase recruitment domain family member 10): ExTRI2; PMID 20739623
- CCNE2 (cyclin E2): ExTRI2, TRRUST, SIGNOR (6 up, 0 down); PMID 19255092, 19564413
- CDK2 (cyclin dependent kinase 2): ExTRI2; PMID 19564413
- CDKN1A (cyclin dependent kinase inhibitor 1A): ExTRI2; PMID 32123560
- CHD4 (chromodomain helicase DNA binding protein 4): ExTRI2; PMID 21447119
- CHD7 (chromodomain helicase DNA binding protein 7): ExTRI2; PMID 29920279
- EOMES (eomesodermin): ExTRI2; PMID 36127134
- H19 (H19 imprinted maternally expressed transcript): ExTRI2; PMID 16949368
- HNF4A (hepatocyte nuclear factor 4 alpha): ExTRI2 (2 up, 0 down); PMID 11744694
- IGF1 (insulin like growth factor 1): ExTRI2; PMID 34497307
- MAN2A2 (mannosidase alpha class 2A member 2): ExTRI2; PMID 33141432
- PGR (progesterone receptor): ExTRI2; PMID 25894978
- TMPRSS2 (transmembrane serine protease 2): ExTRI2; PMID 20308527
- TYMS (thymidylate synthetase): ExTRI2, TRRUST, SIGNOR (2 up, 0 down); PMID 19255092

Repressed targets (21):
- CDC42 (cell division cycle 42): ExTRI2; PMID 35830790
- HOXA2 (homeobox A2): ExTRI2, TRRUST (1 up, 1 down); PMID 20085832
- NEUROG1 (neurogenin 1): SIGNOR (0 up, 2 down); PMID 32839322
- RHOA (ras homolog family member A): ExTRI2; PMID 35830790
- PPARG (peroxisome proliferator activated receptor gamma): ExTRI2; PMID 29768199
- CEBPA (CCAAT enhancer binding protein alpha): ExTRI2; PMID 29768199
- RAC1 (Rac family small GTPase 1): ExTRI2; PMID 35830790
- NEFM (neurofilament medium chain): SIGNOR (0 up, 2 down); PMID 32839322
- SOX2 (SRY-box transcription factor 2): SIGNOR (0 up, 2 down); PMID 32839322
- SOX7 (SRY-box transcription factor 7): SIGNOR (0 up, 2 down); PMID 32839322
- SOX11 (SRY-box transcription factor 11): SIGNOR (0 up, 2 down); PMID 32839322
- ASCL1 (achaete-scute family bHLH transcription factor 1): SIGNOR (0 up, 2 down); PMID 32839322
- SOX3 (SRY-box transcription factor 3): SIGNOR (0 up, 2 down); PMID 32839322
- TP53 (tumor protein p53): ExTRI2 (0 up, 2 down); PMID 19151705, 35787545
- TCF4 (transcription factor 4): ExTRI2; PMID 28321286
- STAT3 (signal transducer and activator of transcription 3): ExTRI2 (0 up, 3 down); PMID 16452319
- NEUROD4 (neuronal differentiation 4): SIGNOR (0 up, 2 down); PMID 32839322
- MAP2 (microtubule associated protein 2): SIGNOR (0 up, 2 down); PMID 32839322
- IGF2 (insulin like growth factor 2): ExTRI2; PMID 16949368
- MLH1 (mutL homolog 1): ExTRI2; PMID 25219500
- DCX (doublecortin): SIGNOR (0 up, 2 down); PMID 32839322

Targets with no sign in the literature, given a positive sign by the database's default rules (11):
- RAB11B (RAB11B, member RAS oncogene family): ExTRI2; PMID 34880900
- CRLF2 (cytokine receptor like factor 2): ExTRI2; PMID 35365720
- SRF (serum response factor): ExTRI2; PMID 20739623
- TNS3 (tensin 3): ExTRI2; PMID 36214451
- MYC (MYC proto-oncogene, bHLH transcription factor): ExTRI2, TRRUST; PMID 16949368
- HBB (hemoglobin subunit beta): ExTRI2; PMID 16949368
- AUTS2 (activator of transcription and developmental regulator AUTS2): ExTRI2; PMID 37802044
- WARS2 (tryptophanyl tRNA synthetase 2, mitochondrial): ExTRI2; PMID 35365720
- CEBPB (CCAAT enhancer binding protein beta): ExTRI2; PMID 29768199
- BRCA1 (BRCA1 DNA repair associated): ExTRI2, TRRUST; PMID 16949368
- USP11 (ubiquitin specific peptidase 11): ExTRI2; PMID 35365720
